Curated chemical-gene interactions, Comparative Toxicogenomics Database
Organism: Gallus gallus

The compound results in increased activity of protein:
- VDR (PMID 21291553)

Interactions in context:
- the compound analog binds to and affects the folding of and results in decreased degradation of VDR protein (PMID 15857747)
- the compound analog binds to and results in increased activity of VDR protein (PMID 15857747)

Compound: Calcitriol (MeSH D002117)
